Protein: KAT2B (lysine acetyltransferase 2B)
Species: Homo sapiens
Database: PhosphoSitePlus regulatory sites
Protein type: ACETYLTRANSFERASE; Acetyltransferase; EC 2.3.1.48; Nuclear receptor co-regulator
UniProt: Q92831

Modified sites with a known effect (8):
- K89 monomethylation: LRSAPRAkKLEKLGV | domain PCAF_N | function: intracellular localization | PMID 19351588
- S264 phosphorylation: YWHLEAPsQRRLRSP | domain PCAF_N | function: molecular association, regulation; acetylation | other binding: DNA (disrupted) | note: inhibits histone acetylation thus stabilizing replication forks/ prevent excessive fork degradation | PMID 32966758
- K416 acetylation: GSSSPACkASSGLEA | function: enzymatic activity, induced | note: in vitro | PMID 12888487
- K428 acetylation: LEANPGEkRKMTDSH | function: enzymatic activity, induced | note: in vitro | PMID 12888487
- K430 acetylation: ANPGEKRkMTDSHVL | function: enzymatic activity, induced | note: in vitro | PMID 12888487
- K441 acetylation: SHVLEEAkKPRVMGD | function: enzymatic activity, induced | note: in vitro | PMID 12888487
- K442 acetylation: HVLEEAKkPRVMGDI | function: enzymatic activity, induced | note: in vitro | PMID 12888487
- K720 acetylation: PSGKEKSkEPRDPDQ | function: molecular association, regulation | process: cell cycle regulation | protein binding: MDM2 (disrupted) | PMID 32404984
